EC 2.1.1.295: 2-methyl-6-phytyl-1,4-hydroquinone methyltransferase

Reaction catalysed:
- 2-methyl-6-phytyl-1,4-benzene-1,4-diol + S-adenosyl-L-methionine = 2,3-dimethyl-6-phytylbenzene-1,4-diol + S-adenosyl-L-homocysteine + H(+)
- 2-methyl-6-(all-trans-nonaprenyl)benzene-1,4-diol + S-adenosyl-L-methionine = plastoquinol-9 + S-adenosyl-L-homocysteine + H(+)
- 6-geranylgeranyl-2-methylbenzene-1,4-diol + S-adenosyl-L-methionine = 6-geranylgeranyl-2,3-dimethylbenzene-1,4-diol + S-adenosyl-L-homocysteine + H(+)
Other names: 2-methyl-6-solanyl-1,4-hydroquinone methyltransferase; MPBQ/MSBQ methyltransferase
Comments:
- Involved in the biosynthesis of plastoquinol, as well as vitamin E (tocopherols and tocotrienols).
Class: Transferases (EC 2.-.-.-) > Transferring one-carbon groups (EC 2.1.-.-) > Methyltransferases (EC 2.1.1.-)
Rhea reactions: 2-methyl-6-phytyl-1,4-benzene-1,4-diol + S-adenosyl-L-methionine = 2,3-dimethyl-6-phytylbenzene-1,4-diol + S-adenosyl-L-homocysteine + H(+) (RHEA:37979); 2-methyl-6-(all-trans-nonaprenyl)benzene-1,4-diol + S-adenosyl-L-methionine = plastoquinol-9 + S-adenosyl-L-homocysteine + H(+) (RHEA:37999); 6-geranylgeranyl-2-methylbenzene-1,4-diol + S-adenosyl-L-methionine = 6-geranylgeranyl-2,3-dimethylbenzene-1,4-diol + S-adenosyl-L-homocysteine + H(+) (RHEA:38007)
Pathways recorded on its proteins:
- Cofactor biosynthesis; tocopherol biosynthesis (5)

Swiss-Prot proteins (5 in 4 organisms):
- Arabidopsis thaliana (Mouse-ear cress): VTE3 (Q9LY74)
- Oryza sativa subsp. japonica (Rice): ARSM2 (Q6ZLD3), Os12g0615400 (Q2QM69)
- Spinacia oleracea (Spinach): P23525
- Synechocystis sp. (strain ATCC 27184 / PCC 6803 / Kazusa): sll0418 (P74388)
